Pathway figure: Spatial-temporal signals determine the fate of activated CD8+ T cells
Paper: Memories that last forever: strategies for optimizing vaccine T-cell memory. Jeffrey D. Ahlers, et al. Blood. 2010 Mar 4;115(9):1678-1689. PMC2920202, F2
Automatic matches of the figure's words to Homo sapiens gene names (unchecked): CD4, EOMES, ID2, IL15, CD27, CD70, CD2, CD40

Caption: Spatial-temporal signals determine the fate of activated CD8+ T cells. The balance between TLR-induced proinflammatory and apoptotic signals via STAT1 pathways in activating DCs and subsequent induction of negative feedback loops that initiate anti-inflammatory signals via the STAT3 axis define the narrow window of DC competency for polarizing CD4+ Th1 responses and cross-presentation of antigen to CD8+ T cells. TCR recognition of pMHC results in rapid down-regulation of CD62L, SIP1, and IL-7R, up-regulation of activation markers, and acquisition of effector function. During the next 3 to 4 days, Th1 CD4+ and CD8+ T cells proliferate in response to autocrine and paracrine IL-2, produce IFN-γ, and up-regulate CTLA-4. CTLA-4 ligation on DCs leads to indoleamine 2,3-dioxygenase (IDO) up-regulation, Foxo3-mediated inhibition of IL-6 production, and a shift from competency to induction of regulatory T cells, anergy, and cell death. This is the cue for activated CD4+ and CD8+ T cells to egress from secondary lymphoid organs. Foxo1 and KLF2 transcription factors, regulated by posttranscriptional modifications, coordinate renewed expression of the IL-7R, CD62L, CCR7, and S1P1, and down-regulate inflammatory chemokine receptors, respectively, on cells destined to become T central memory (Tcm) cells. In contrast, both IL-2 and IL-4 suppress Kruppel-like factor 2 (KLF2) expression and signals transmitted through IL-4R/ STAT6 up-regulate Eomes which induces expression of CXCR3 on CD8+ T cells. Survival after cytokine deprivation is dependent on costimulatory and other survival signals received before egress from lymphoid tissue. Limiting growth factors cause activated T cells to shutdown growth and proliferative programs sustained through TCR/CD28, and IL-2 and the P13K/AKT/mTOR pathway and to up-regulate autophagy pathways during transit into nonactivated lymphoid tissue and tissue niches. Here, T central memory (Tcm) and T effector memory (Tem) cell populations become dependent upon cytokine and tissue-specific interactions for maintenance and homeostasis. CD8+ T cells that receive CD4-proficient help in T cell–rich zones of draining lymph nodes may be more destined for long-term survival. The balance between costimulatory signals that up-regulate antiapoptotic factors, and negative costimulatory molecules up-regulated during the effector phase such as CTLA-4, BTLA-4, and PD1 (during chronic stimulation) that block effector function ultimately determine the population of cells that survive and transit into the memory pool. Expression of CD8+ effector function is regulated by 2 T box–binding transcription factors, Tbet and eomesodermin (Eomes). Although both Tbet and Eomes are essential inducers of CD8+ T-cell IFN-γ, perforin, granzyme B, and cytolytic capability, how these 2 transcription factors are coordinately regulated to control effector function and transition to long-term memory is unclear. During the inductive phase of the immune response, IL-12 and IFN-γ drive the differentiation and expansion of CD4+ Th1 and CD8+ T effector cells. This is reflected in the levels of T-bet expression and secreted osteopontin. During late-stage effector differentiation, inhibitor of DNA binding 2 (Id2), an antagonist of E protein transcription factors is up-regulated by CD8+ T cells and maintained in effector memory cells. E proteins are basic helix-loop-helix family of transcriptional activators and repressors, which bind specifically to DNA sequences containing the E-box consensus sequence. E protein homodimers regulate a complex array of genes during T-cell differentiation including expression of CD127 and CD27. Members of helix-loop-helix (HLH) protein family of Id (inhibitor of differentiation) dimerize with bHLH transcription factors and function as negative regulators of differentiation and promote progression of cells into S phase. E-Id2 heterodimer formation leads to diminished E-box–mediated gene expression such as Ctla4 and Bcl2l11 (BimEL) associated with reduced survival of T effector cells and relieves E protein repression of Serpinb9 coding for the serine protease inhibitor (Spi-6) thought to protect cytolytic effector cells from programmed cell death. Thus, Id-2 regulates the size of the Tem (CD62Llow, CD122lowCD127lowCD27high) subset in addition to regulating the survival of effector CD8+ T cells. Understanding transcriptional programs that control proliferation, acquisition of effector function, and survival of CD4+ and CD8+ T cells during the immune response will be key to developing new vaccine strategies.
